MNXR171590: reaction in the MetaNetX namespace

Reaction: 17-hydroxy-(9Z)-octadecenoate (MNXM101485) + UDP-alpha-D-glucose (MNXM1364019) = UDP (MNXM1102128) + H(+) (MNXM1) + (9Z)-17-hydroxyoctadec-9-enoate 17-O-beta-D-glucoside (MNXM747424)
Mass and charge balanced.

The same reaction in each source database:
- Rhea 60956: 17-hydroxy-(9Z)-octadecenoate + UDP-alpha-D-glucose = (9Z)-17-hydroxyoctadec-9-enoate 17-O-beta-D-glucoside + UDP + H(+)
